Candidate Homo sapiens genes, from OCR of the figure and alias matching: TSPO, TSPO2, AN

Caption: Proposed mechanism for TSPO ligand-induced ATP release. TSPO ligands from benzodiazepines and tricycles families bind to TSPO2/VDAC/ANT complex, inducing calcium entry and, probably enhancing cAMP signalling. Ca2+ and cAMP signalling activate PKC and PKA kinases respectively, which induce VDAC phosphorylation and polymerization, allowing ATP release through the polymeric complex. Orange ribbon represents the RBC membrane.
Paper: Human erythrocytes release ATP by a novel pathway involving VDAC oligomerization independent of pannexin-1. Irene Marginedas-Freixa, et al. Sci Rep. 2018;8:11384. PMC6065367, F8
Pathway figure: Proposed mechanism for TSPO ligand-induced ATP release
